Regulon: tyrS2 regulon
Organism: Bacillus subtilis subsp. subtilis str. 168
Source: Abasy Atlas
Regulator gene: BSU38460, tyrosyl-tRNA synthetase

Activated targets (2):
- tyrS2 (BSU38460), tyrosyl-tRNA synthetase: weak evidence
- ywaE (BSU38450), HTH-type transcriptional regulator YwaE: weak evidence
